Organism: Bifidobacterium adolescentis ATCC 15703
Source: RegPrecise 3
Regulator type: Transcription factor
Regulation mode: repressor
Size: 2 genes in 1 operons
Method: comparative genomics reconstruction; positions are relative to the first gene's start codon

Regulated operons:
- nrdD-nrdG. Site: ACACTACATTTAGTGC at -113 (score 4.7). Genes: nrdD (BAD_1216): Ribonucleotide reductase of class III (anaerobic), large subunit (EC 1.17.4.2); nrdG (BAD_1215): Ribonucleotide reductase of class III (anaerobic), activating protein (EC 1.97.1.4).

Regulon: NrdR regulon
Biological process: Deoxyribonucleotide biosynthesis
Effector: Deoxyribonucleotides
Regulator family: NrdR
Regulator locus tag: BAD_1113
Regulog: NrdR - Bifidobacteriaceae
